Reactive oxygen species (ROS) trigger fibrosis via several inflammatory pathways
Molecular Mechanisms That Link Oxidative Stress, Inflammation, and Fibrosis in the Liver. Erika Ramos-Tovar, et al. Antioxidants (Basel). 2020 Dec;9(12):1279. PMC7765317, F3

Reactive oxygen species (ROS) trigger fibrosis via several inflammatory pathways. Alcohol, viruses, or other toxic stimuli may injure hepatocytes, which release ROS and damage-associated molecular patterns (DAMPs) that bind to Toll-like receptor 4 (TLR4) in Kupffer cells. Then, the TLR4/MyD88 pathway activates nuclear factor-κB (NF-κB), which triggers the inflammatory response by promoting the transcription of the nucleotide-binding oligomerization domain (NOD)-like receptor protein 3 (NLRP3), pro-caspase-1, pro-IL-18, and pro-IL-1β. NLRP3 induces the maturation of caspase 1, which in turn triggers inflammasome activation mediated by ROS and apoptosis-associated speck-like protein containing a caspase recruitment domain (ASC); inflammasome activation induces the maturation of IL-1β and IL-18, which promote the activation of hepatic stellate cells (HSCs). ROS can activate the inflammasome through the thioredoxin-interacting protein (TXNIP) signaling pathway. NF-κB may promote caspase 11 upregulation via the IFN/STAT pathway. Caspase 1 and caspase 11 can induce pyroptosis via gasdermin by canonical or noncanonical pathways, respectively. Pyroptosis induces the activation of HSCs. ROS may promote NF-κB activation via the dissociation of the inhibitory factor IκB. Importantly, the activation of HSCs by any mechanism results in liver fibrosis.

Text mining of the figure suggests these Homo sapiens genes: TLR4, IL1B, NLRP3, TXNIP, MYD88
